Organism: Mus musculus
Source: miRTarBase
Content: experimentally tested microRNA to target interactions; genes are those of the organism named

Weak evidence from HITS-CLIP聽, PMID 24038734 (1):
- Tmem127 (transmembrane protein 127)

microRNA: hsa-miR-3663-3p
